Pathway figure: Group 1 metabotropic glutamate receptors (mGluRI) signaling
Paper: Insights on the Functional Interaction between Group 1 Metabotropic Glutamate Receptors (mGluRI) and ErbB Receptors. Ada Ledonne, et al. Int J Mol Sci. 2020 Nov;21(21):7913. PMC7662933, F1

Caption: Group 1 metabotropic glutamate receptors (mGluRI) signaling. Scheme of the principal signaling pathways downstream to mGluR1 and mGluR5, showing Gq/11-dependent activation of phospholipase C β (PLCβ), which mediates the hydrolysis of phosphatidylinositol and generation of inositol-1,4,5-trisphosphate (IP3) and diacylglycerol (DAG), that fosters Ca2+ intracellular mobilization from internal stores. Protein kinase C (PKC), also activated by DAG, is involved in the stimulation of extracellular signal-regulated kinase (ERK), affecting gene expression. mGluR1/5, through Gq/11-dependent mechanisms, also induce the opening of transient receptor potential channels (TRPCs), mainly responsible for mGluR1/5-mediated excitatory currents. Additionally, G protein-independent mechanisms primarily involve recruitment of β-arrestin, which mediates effectors anchoring and activation of other signaling pathways, like phosphatidylinositol 3-kinase/Akt/mammalian target of rapamycin (PI3K-Akt-mTOR) kinase pathway, which affects protein synthesis, cell growth and survival. Homer 1b/c isoforms allow formation of multimolecular protein complexes, which bridge mGluR1/5 with various intracellular effectors or ligand-gated receptors, like NMDARs, while Homer 1a isoforms antagonize Homer 1b/c interactions, thus affecting mGluR1/5 signaling and functions.
